CTK1 (SGD:S000001622)
Organism: Saccharomyces cerevisiae S288C
Type: Gene Ontology causal activity model

Annotated activities:
- CTK1 has cyclin-dependent protein serine/threonine kinase activity [direct assay: PMID 7565723]
- CTK1 acts in positive regulation of transcription by RNA polymerase I [mutant phenotype: PMID 15520468]
- CTK1 acts in positive regulation of DNA-templated transcription, elongation [direct assay: PMID 9110987]
- CTK1 acts in translational initiation [mutant phenotype: PMID 25416238]
- CTK1 acts in positive regulation of translational fidelity [mutant phenotype: PMID 17545469]
- CTK1 acts in mRNA 3'-end processing [genetic interaction: PMID 12504017]
- CTK1 has protein kinase activity [high throughput direct assay: PMID 16319894]
Other statements:
- CTK1 (located in nucleolus) [direct assay: PMID 15520468]
- CTK1 (located in nucleoplasm) [direct assay: PMID 15520468]
- CTK1 (located in nucleus) [direct assay: PMID 9110987]
- CTK1 (part of CTDK-1 complex) [direct assay: PMID 7565723]